(2-(5-amino-2-(4-fluorophenyl)-1,6-dihydro-6-oxo-1-pyrimidinyl)-N-(1-((5-methoxycarbonyl-2-benzoxazolyl)carbonyl)-2-phenylethyl)acetamide)
Canis lupus familiaris, Comparative Toxicogenomics Database, MeSH C477861

(2-(5-amino-2-(4-fluorophenyl)-1,6-dihydro-6-oxo-1-pyrimidinyl)-N-(1-((5-methoxycarbonyl-2-benzoxazolyl)carbonyl)-2-phenylethyl)acetamide) results in decreased activity of protein:
- CMA1 (PMID 12499574)
